Organism: Homo sapiens
Source: CollecTRI2
Regulator class: transcription cofactor
Content: signed links from curated resources and from text mining of abstracts (ExTRI2); counts in brackets are statements of an increase or a decrease

Activated targets (10):
- ABCA1 (ATP binding cassette subfamily A member 1): ExTRI2 (2 up, 1 down); PMID 26288135, 31980179
- AR (androgen receptor): ExTRI2 (2 up, 0 down); PMID 17587566
- BCL2 (BCL2 apoptosis regulator): ExTRI2; PMID 32574605
- BCL2L1 (BCL2 like 1): ExTRI2; PMID 28057797
- ESR1 (estrogen receptor 1): ExTRI2 (2 up, 0 down); PMID 12039952, 29620287
- IFNB1 (interferon beta 1): ExTRI2 (2 up, 0 down); PMID 34583098
- LEP (leptin): ExTRI2; PMID 20798359
- PRMT1 (protein arginine methyltransferase 1): ExTRI2; PMID 21851090
- SPIN1 (spindlin 1): ExTRI2; PMID 24589551
- WNT5A (Wnt family member 5A): ExTRI2 (2 up, 0 down); PMID 37173306

Repressed targets (9):
- TAT (tyrosine aminotransferase): ExTRI2; PMID 37949879
- IL6 (interleukin 6): ExTRI2; PMID 21957146, 30186848
- STAT1 (signal transducer and activator of transcription 1): ExTRI2; PMID 38172698
- CCND1 (cyclin D1): ExTRI2 (1 up, 3 down); PMID 28677794, 24911119, 24292672
- IL1B (interleukin 1 beta): ExTRI2; PMID 30186848
- CDKN1A (cyclin dependent kinase inhibitor 1A): ExTRI2; PMID 24911119
- POMC (proopiomelanocortin): ExTRI2; PMID 20798359
- E2F1 (E2F transcription factor 1): ExTRI2; PMID 16616919, 22093364
- STAT6 (signal transducer and activator of transcription 6): ExTRI2; PMID 38172698

Targets with no sign in the literature, given a positive sign by the database's default rules (4):
- CYP19A1 (cytochrome P450 family 19 subfamily A member 1): ExTRI2; PMID 35593921
- ABCG1 (ATP binding cassette subfamily G member 1): ExTRI2; PMID 31980179
- SERPINA1 (serpin family A member 1): ExTRI2; PMID 35593921
- TNF (tumor necrosis factor): ExTRI2; PMID 21957146

Regulator: PRMT2 (protein arginine methyltransferase 2)
